MNXR153367: Dipeptide transport via ABC system ala leu

Reaction: L-alanyl-L-leucine [side 1] + H(+) [side 1] + ADP [side 1] + phosphate [side 1] = L-alanyl-L-leucine [side 2] + ATP [side 1] + H2O [side 1]
Mass and charge balanced. Transport between compartments.
Compounds:
- L-alanyl-L-leucine (MNXM1371214; chebi:74389), C9H18N2O3, charge 0, SMILES CC(C)C[C@H](NC(=O)[C@H](C)[NH3+])C(=O)[O-]
- H(+) (MNXM1; mnx:PROTON), H, charge 1, SMILES [H+]
- ADP (MNXM40333; chebi:456216), C10H12N5O10P2, charge -3, SMILES NC1=NC=NC2=C1N=CN2[C@@H]1O[C@H](COP(=O)([O-])OP(=O)([O-])[O-])[C@@H](O)[C@H]1O
- phosphate (MNXM9; chebi:43474), HO4P, charge -2, SMILES [H]OP(=O)([O-])[O-]
- ATP (MNXM3; chebi:30616), C10H12N5O13P3, charge -4, SMILES NC1=NC=NC2=C1N=CN2[C@@H]1O[C@H](COP(=O)([O-])OP(=O)([O-])OP(=O)([O-])[O-])[C@@H](O)[C@H]1O
- H2O (WATER; mnx:WATER), H2O, charge 0, SMILES [H]O[H]
EC numbers: 3.6.3.23 (Transferred entry: 7.4.2.6); 3.A.1.5.-

The same reaction in each source database:
- BiGG DIPEPabc6 (Dipeptide transport via ABC system ala leu): ADP C10H12N5O10P2 [cytosol] + H+ [cytosol] + Phosphate [cytosol] + Ala Leu C9H18N2O3 [cytosol] = ATP C10H12N5O13P3 [cytosol] + H2O H2O [cytosol] + Ala Leu C9H18N2O3 [extracellular]
- ModelSEED rxn05544 (oligopeptide-transporting ATPase; 3.6.3.23-RXN.ce.metaexp.CPD-13398_CPD-13398; ATP phosphohydrolase (oligopeptide-importing); Dipeptide transport via ABC system (ala-leu); oligopeptide permease): H2O [inside] + ATP [inside] + Ala-Leu [outside] = ADP [inside] + Phosphate [inside] + H+ [inside] + Ala-Leu [inside]
